1,2-dioctanoyl-sn-glycero-3-phosphocholine (cpd40975) in ModelSEED biochemistry

formula C24H48NO8P, charge 0; SMILES CCCCCCCC(=O)OC[C@H](COP(=O)([O-])OCC[N+](C)(C)C)OC(=O)CCCCCCC; InChIKey YHIXRNNWDBPKPW-JOCHJYFZSA-N

Synonyms: (2R)-2,3-bis(octanoyloxy)propyl 2-(trimethylazaniumyl)ethyl phosphate; 1,2-Octanoylphosphatidylcholine; 1,2-dicapryloyl-sn-glycero-3-phosphocholine; PC 8:0/8:0; PC(8:0/8:0); dicapryloyl-L-alpha-lecithin; dioctanoyl-L-alpha-glycerophosphorylcholine; dioctanoyl-L-alpha-phosphatidylcholine

ChEBI 78228

Formed in:
- CDPcholine + 1,2-dicapryloyl-sn-glycerol <=> CMP + H+ + 1,2-dioctanoyl-sn-glycero-3-phosphocholine (rxn53662)
Consumed in:
- H2O + 1,2-dioctanoyl-sn-glycero-3-phosphocholine => H+ + Choline + 1,2-dioctanoyl-sn-glycero-3-phosphate (rxn51389)
- 1,2-dioctanoyl-sn-glycero-3-phosphocholine + all-trans-retinol--[retinol-binding protein] <=> 2-octanoyl-sn-glycero-3-phosphocholine + all-trans-retinyl octanoate + apo--[retinol-binding protein] (rxn54056)